Organism: Homo sapiens

Regulation collected from pathway and interaction resources:
1. FLI1 (Friend leukemia integration 1 transcription factor) represses transcription of [this gene product] [TRRUST; PMID 22723308]
2. DDIT3 (DNA damage-inducible transcript 3 protein) induces transcription of [this gene product] [TransmiR; PMID 21402790]
3. DDIT3 (DDIT3 upstream open reading frame protein) induces transcription of [this gene product] [TransmiR; PMID 21402790]

Target: hsa-miR-708
Identifier: MIMAT0004926